4-nitrobiphenyl
Mammalia, Comparative Toxicogenomics Database, MeSH C040438

Interactions in context:
- XDH protein results in increased reduction of 4-nitrobiphenyl (PMID 15932950)
